Possible Homo sapiens genes, matched automatically to the figure's text: MTOR, SGK1, RICTOR, GRB10
Possible Mus musculus genes, matched automatically to the figure's text: Mtor, Sgk1, Rictor, Grb10

Caption: mTOR can be shared by two different complexes, mTORC1 and mTORC2. Phosphorylation of mTOR at Ser2448 and Ser2481 are indicative of mTORC1 and mTORC2 activation, respectively. mTORC1 can be activated by nutrients (amino acids, glucose), growth factors (Insulin, Insulin-like Growth Factor-1), hormones (leptin), and stresses (starvation, hypoxia, and DNA damage). Through mTORC1, these signals accelerate the synthesis of key proteins, involved in growth, division, metabolism and angiogenesis. mTORC1-activated p70 S6K1 and Grb10 mediate IRS-1 degradation, thus inhibiting PI3K/Akt activation. Grb10 also leads to negative feedback inhibition of MAPK/ERK pathway. Finally, activated p70 S6K1 inhibits mTORC2 signaling by phosphorylating Rictor on Thr1135. Allosteric mTOR inhibitors exert an incomplete inhibition of mTORC1 and are inactive against mTORC2 under short-term conditions. Moreover, they disrupt the mTORC1-dependent negative feedback loop to IRS-1/PI3K, MAPK/ERK and mTORC2. As a consequence, treatment with mTOR allosteric inhibitors often results in increased mTORC2 activity. mTORC2 functions upstream of Akt providing the critical second phosphorylation of Akt at Ser473, which is necessary for Akt full activation. mTORC2 also regulates cytoskeletal dynamics by activating PKCα, and regulates growth via SGK1 phosphorylation. The upstream regulation of mTORC2 is not well defined although ribosome association appears to be a major, if not the sole, mechanism of mTORC2 activation. Catalytic mTOR inhibitors are able to suppress activity of both mTORC1 and mTORC2 complexes, avoiding oncogenic signaling pathway activation
Paper: mTOR pathway in colorectal cancer: an update. Maria Giovanna Francipane, et al. Oncotarget. 2014 Jan;5(1):49-66. PMC3960188, F2
Pathway figure: mTOR pathway in colorectal cancer: an update
